# ykoK regulon

Organism: Mycobacterium avium 104
Source: RegPrecise 3
Regulator type: RNA regulatory element
Size: 6 genes in 3 operons
Method: comparative genomics reconstruction; positions are relative to the first gene's start codon

Regulated operons:
Operon PE20-ppe-ppe
  Element: GCAAGCACCTCGCTA... at -459 (score 131.9)
  PE20 (MAV_2915): PE-PGRS family protein
  ppe (MAV_2914): PPE family protein
  ppe (MAV_2913): PPE family protein
Operon MAV_5198-COG1914
  Element: GCAAGCACCTCGGTA... at -463 (score 127)
  MAV_5198: Hypothetical protein
  COG1914 (MAV_5197): Divalent cation-transport integral membrane protein
Operon MAV_3236
  Element: GTAAGCACCTCGTTA... at -479 (score 132.4)
  MAV_3236: Hypothetical protein

Biological process: Magnesium homeostasis
Effector: Magnesium ion, (Mg2+)
Regulator family: RF00380
Regulog: ykoK - Mycobacteriaceae
